MNXR158440: Cholestanetriol 26-Monooxygenase

Reaction: H(+) + NADPH + 3Alpha,7Alpha,12Alpha,24-Tetrahydroxy-5Beta-Cholestan-26-Al = NADP(+) + 5Beta-Cholestan-3Alpha,7Alpha,12Alpha,24(S),27-Pentol
Mass and charge balanced.
Compounds:
- H(+) (MNXM1; mnx:PROTON), H, charge 1, SMILES [H+]
- NADPH (MNXM738702; chebi:57783), C21H26N7O17P3, charge -4, SMILES NC(=O)C1=CN([C@@H]2O[C@H](COP(=O)([O-])OP(=O)([O-])OC[C@H]3O[C@@H](N4C=NC5=C4N=CN=C5N)[C@H](OP(=O)([O-])[O-])[C@@H]3O)[C@@H](O)[C@H]2O)C=CC1
- 3Alpha,7Alpha,12Alpha,24-Tetrahydroxy-5Beta-Cholestan-26-Al (MNXM744539; biggM:M00746), C27H46O5, charge 0, SMILES CC(C=O)C(O)CC[C@@H](C)C1CCC2C3C(C[C@H](O)[C@@]21C)[C@@]1(C)CC[C@@H](O)CC1C[C@H]3O
- NADP(+) (MNXM5; chebi:58349), C21H25N7O17P3, charge -3, SMILES NC(=O)C1=CC=C[N+]([C@@H]2O[C@H](COP(=O)([O-])OP(=O)([O-])OC[C@H]3O[C@@H](N4C=NC5=C4N=CN=C5N)[C@H](OP(=O)([O-])[O-])[C@@H]3O)[C@@H](O)[C@H]2O)=C1
- 5Beta-Cholestan-3Alpha,7Alpha,12Alpha,24(S),27-Pentol (MNXM744560; biggM:M01076), C27H48O5, charge 0, SMILES CC(CO)CC(O)C[C@@](C)(O)[C@H]1CC[C@@]2(O)[C@@H]3CC[C@@H]4CCCC[C@]4(C)[C@H]3CC[C@]12CO

The same reaction in each source database:
- BiGG HMR_1748 (Cholestanetriol 26-Monooxygenase): H+ + Nicotinamide adenine dinucleotide phosphate - reduced + 3Alpha,7Alpha,12Alpha,24-Tetrahydroxy-5Beta-Cholestan-26-Al = Nicotinamide adenine dinucleotide phosphate + 5Beta-Cholestan-3Alpha,7Alpha,12Alpha,24(S),27-Pentol
